Caption: Details of GABA synthesis and trafficking. (A) A detail of the metabolic pathway showing the reactions in the neuron related to the GABA synthesis. The reported values correspond to the experiment summarized in , in which the substrate availability is 50% of the reference value for the tissue, the activity level is high, and glutamine transport is favored by a prior. (B) A summary of metabolic pathways comprising the fate of carbon skeletons related to GABA synthesis and release. The width of the arrows is proportional to the value of the corresponding flux; reactions and transports strongly positively correlated over the collected ensemble are identified by stars. GABA, γ-aminobutyric acid.
Paper: Energetics of inhibition: insights with a computational model of the human GABAergic neuron–astrocyte cellular complex. Rossana Occhipinti, et al. J Cereb Blood Flow Metab. 2010 Nov;30(11):1834-1846. PMC3023929, F3
Pathway figure: Details of GABA synthesis and trafficking
